Aspartate aminotransferase 3, chloroplastic (ASP3, UniProt P46644)

Organism: Arabidopsis thaliana
EC: 2.6.1.1

Function:
Amino acid aminotransferase important for the metabolism of amino acids and Krebs-cycle related organic acids. No activity with D-Asp or D-Ala as amino donors. In plants, it is involved in nitrogen metabolism and in aspects of carbon and energy metabolism.

Reactions catalysed:
Oxalacetic acid + L-Glutamic acid <=> L-Aspartic acid + Oxoglutaric acid